MetaCyc pathway: long chain fatty acid ester synthesis (engineered)

14 reactions in ModelSEED biochemistry, ordered through shared intermediates.

1. rxn00168 | pyruvate carboxy-lyase (acetaldehyde-forming) | Pyruvate + H+ => CO2 + Acetaldehyde | EC 4.1.1.1; dG'0 -3.5 +/- 1.2 kcal/mol (Group contribution)
2. rxn00947 | Palmitate:CoA ligase (AMP-forming) | ATP + CoA + Palmitate <=> PPi + AMP + Palmitoyl-CoA | EC 6.2.1.3; dG'0 -3.2 +/- 1.6 kcal/mol (dGPredictor)
3. rxn05736 | acyl-coenzyme A ligase | ATP + CoA + Myristic acid <=> PPi + AMP + Myristoyl-CoA | EC 6.2.1.3; dG'0 -3.2 +/- 1.6 kcal/mol (dGPredictor)
4. rxn09449 | acyl-coenzyme A ligase | ATP + CoA + ocdca <=> PPi + AMP + strcoa | EC 6.2.1.3; dG'0 -3.2 +/- 1.6 kcal/mol (dGPredictor)
5. rxn21330 | alcohol:quinone oxidoreductase | Ethanol + Ubiquinones <=> Acetaldehyde + Ubiquinols | EC 1.1.5.5
6. rxn24510 | acyl-coenzyme A ligase | ATP + CoA + Long-Chain-Fatty-Acids <=> PPi + AMP + H+ + Fatty-Acyl-CoA | EC 6.2.1.3
7. rxn23066 | ethanol-long-chain acyl CoA acyltransferase | Ethanol + Fatty-Acyl-CoA <=> CoA + Fatty-acid-ethyl-esters | EC 2.3.1.75
8. rxn37034 | alcohol:quinone oxidoreductase | Ethanol + Ubiquinone-8 => Acetaldehyde + Ubiquinol-8 | EC 1.1.5.5
9. rxn37035 | alcohol:quinone oxidoreductase | Ethanol + Ubiquinone-9 => Acetaldehyde + ubiquinol(9) | EC 1.1.5.5
10. rxn37036 | alcohol:quinone oxidoreductase | Ethanol + Ubidecarenone => Acetaldehyde + ubiquinol(10) | EC 1.1.5.5
11. rxn37323 | acyl-coenzyme A ligase | ATP + CoA + Arachidic acid <=> PPi + AMP + Icosanoyl-CoA | EC 6.2.1.3; dG'0 -3.2 +/- 1.6 kcal/mol (dGPredictor)
12. rxn37324 | acyl-coenzyme A ligase | ATP + CoA + Docosanoate <=> PPi + AMP + Behenoyl-CoA | EC 6.2.1.3; dG'0 -3.2 +/- 1.6 kcal/mol (dGPredictor)
13. rxn43010 | unnamed reaction | ATP + CoA + Long-Chain-Fatty-Acids <=> PPi + AMP + Long-Chain-Acyl-CoAs
14. rxn47539 | ethanol-long-chain acyl CoA acyltransferase | Ethanol + Long-Chain-Acyl-CoAs <=> CoA + Long-Chain-Acyl-Ethyl-Esters

Classes: Generation of Precursor Metabolite and Energy

Contains: acetaldehyde biosynthesis II; long-chain fatty acid activation